ATF3 (activating transcription factor 3)
Homo sapiens, HTRIdb

Content: experimentally verified transcription factor binding to human genes, grouped by technique and paper

Chromatin Immunoprecipitation, PMID 18840095 (1):
ASNS

Chromatin Immunoprecipitation, PMID 21294679 (1):
- LDLR (low density lipoprotein receptor)

Electrophoretic Mobility Shift Assay, PMID 10760799 (1):
CCL5
